Sifrim-Hitz-Weiss syndrome
KEGG disease H02328
Category: Congenital malformation

Sifrim-Hitz-Weiss syndrome is characterized by developmental delay, intellectual disability, hearing loss, macrocephaly, distinct facial dysmorphisms, palatal abnormalities, ventriculomegaly, and hypogonadism as well as additional findings such as bone fusions. It has been reported that de novo mutations in CHD4 cause this disease. CHD4 is a core component of the NuRD complex, which possesses both chromatin remodeling and histone deacetylation activities.

## Genes
CHD4 (chromodomain helicase DNA binding protein 4)

## Parent group
Neurodevelopmental disorder with macrocephaly

## Classification
Human diseases in ICD-11 classification > 20 Developmental anomalies > Multiple developmental anomalies or syndromes > LD2F  Syndromes with multiple structural anomalies, without predominant body system involvement

## Cross-references
ICD-11: LD2F.1Y
OMIM: 617159

## References
Weiss K et al. De Novo Mutations in CHD4, an ATP-Dependent Chromatin Remodeler Gene, Cause an Intellectual Disability Syndrome with Distinctive Dysmorphisms. Am J Hum Genet 99:934-941 (2016) doi:10.1016/j.ajhg.2016.08.001
Sifrim A et al. Distinct genetic architectures for syndromic and nonsyndromic congenital heart defects identified by exome sequencing. Nat Genet 48:1060-5 (2016) doi:10.1038/ng.3627
